# O-antigen biosynthesis locus of Escherichia coli (PUL0432)

Experimentally studied polysaccharide utilization locus (dbCAN-PUL).
Substrate: O-antigen
Direction: biosynthesis
Organism: Escherichia coli
Genome: DQ465249, 300-11362
Loci: ABE98429.1-ABE98439.1
Evidence: sequence homology analysis, sugar utilization assay, NMR
PMID: 27645300
CAZyme families: GT4,GT2
Paper: Structures and gene clusters of the O-specific polysaccharides of the lipopolysaccharides of Escherichia coli O69 and O146 containing glycolactilic acids: ether conjugates of D-GlcNAc and D-Glc with (R)- and (S)-lactic acid. 27645300, Glycoconj J. 2017 Feb;34(1):71-84. doi: 10.1007/s10719-016-9730-y. Epub 2016 Sep 19.

Based on the O-specific polysaccharides of the lipopolysaccharides (O-polysaccharides, O-antigens), strains of a clonal species Escherichia coli are classified into 184 O serogroups. In this work, structures of the O-polysaccharides of E. coli O69 and O146 were elucidated and gene clusters for their biosynthesis were characterized. The O-polysaccharides were released from the lipopolysaccharides by mild acid hydrolysis and studied by sugar analysis and one- and two-dimensional (1)H and (13)C NMR spectroscopy before and after O-deacetylation. The O146 polysaccharide was also studied by Smith degradation. The O69 and O146 polysaccharides were found to contain ether conjugates of monosaccharides with lactic acid called glycolactilic acids: 2-acetamido-2-deoxy-4-O-[(R)-1-carboxyethyl]-D-glucose (D-GlcNAc4Rlac) and 3-O-[(S)-1-carboxyethyl]-D-glucose (D-Glc3Slac), respectively. Structures of the pentasaccharide repeats of the O-polysaccharides were established, and that of E. coli O69 was found to differ in the presence of D-GlcNAc4Rlac from the structure reported for this bacterium earlier (Erbing C, Kenne L, Lindberg B. 1977. Carbohydr Res. 56:371-376). The O-antigen gene clusters of E. coli O69 and O146 between conserved genes galF and gnd were analyzed taking into account the O-polysaccharide structures established, and functions of putative genes for synthesis of D-Glc3Slac and D-GlcNAc4Rlac and for glycosyltransferases were assigned based on homology with O-antigen biosynthesis genes of other enteric bacteria. It was found that in E. coli and Shigella spp. predicted enolpyruvate reductases of the biosynthesis pathway of glycolactilic acids, LarR and LarS, which catalyze formation of conjugates with (R)- or (S)-lactic acid, respectively, are distinguished by sequence homology and size.

Genes in order:

rmlB, 301-1194 (+)
rmlD, 1194-2093 (+)
rmlA, 2151-3029 (+)
rmlC, 3034-3567 (+)
wbuD, 3582-4574 (+)
wzx, 4571-6109 (+)
wbuE, 6102-7205 (+)
wbwU, 7552-8352 (+): CAZyme, GT4
wzy, 8472-9650 (+): transporter, TC 2.A.121.4.7
wbwV, 9613-10500 (+)
wbwW, 10550-11362 (+): CAZyme, GT2 + GT2_Glycos_transf_2